Regulation of neutrophil differentiation enabled by irf2bp2a Drer
Organism: Danio rerio
Type: Gene Ontology causal activity model

Activities:
1. activity of irf2bp2a [mutant phenotype: PMID 34351909]
   is causally upstream of or within neutrophil differentiation [mutant phenotype: PMID 34351909]

Gene products: irf2bp2a